Curated chemical-gene interactions, Comparative Toxicogenomics Database
Organism: organism not stated

The compound results in decreased activity of protein:
- ICMT (PMID 21661760)

Compound: cysmethynil (MeSH C530692)
